EC 2.1.1 (BRENDA)
KEGG pathways: Aminobenzoate degradation; Anthocyanin biosynthesis; Biosynthesis of 12-, 14- and 16-membered macrolides; Biosynthesis of secondary metabolites; Biosynthesis of type II polyketide products; Carotenoid biosynthesis; Flavone and flavonol biosynthesis; Histidine metabolism; Isoquinoline alkaloid biosynthesis; Microbial metabolism in diverse environments; Phenylpropanoid biosynthesis; Polycyclic aromatic hydrocarbon degradation; Selenocompound metabolism; Stilbenoid, diarylheptanoid and gingerol biosynthesis; Tryptophan metabolism; Tyrosine metabolism
MetaCyc pathways: 1,3,5-trimethoxybenzene biosynthesis; 10,13-epoxy-11-methyl-octadecadienoate biosynthesis; 10-methylstearate biosynthesis; 3,5-dimethoxytoluene biosynthesis; 5,6-dimethylbenzimidazole biosynthesis II (anaerobic); 5-methoxy-6-methylbenzimidazole biosynthesis (anaerobic); 5-methoxybenzimidazole biosynthesis (anaerobic); 6-gingerol biosynthesis; 6-methoxypodophyllotoxin biosynthesis; 6-methylpretetramide biosynthesis; 7-dehydroporiferasterol biosynthesis; 8-O-methylfusarubin biosynthesis; Amaryllidacea alkaloids biosynthesis; Escherichia coli serotype O:52 O antigen biosynthesis; Escherichia coli serotype O:8 O antigen biosynthesis; L-cysteine biosynthesis VI (reverse transsulfuration); L-methionine degradation I (to L-homocysteine); ajmaline and sarpagine biosynthesis; ansamitocin P biosynthesis; apicidin F biosynthesis; apicidin biosynthesis; apratoxin A biosynthesis; arctigenin and isoarctigenin biosynthesis; arginomycin biosynthesis; arsenic detoxification (mammals); atranorin biosynthesis; aucuparin biosynthesis; aurofusarin biosynthesis; autoinducer AI-2 biosynthesis I; autoinducer AI-2 biosynthesis II (Vibrio); bacimethrin and bacimethrin pyrophosphate biosynthesis; beta-alanine betaine biosynthesis; bikaverin biosynthesis; bixin biosynthesis; blasticidin S biosynthesis; brassicicene C biosynthesis; bryostatin biosynthesis; chaxamycin biosynthesis; choline biosynthesis II; clorobiocin biosynthesis; colchicine biosynthesis; coniferyl alcohol 9-methyl ester biosynthesis; crotonosine biosynthesis; dTDP-4-O-demethyl-beta-L-noviose biosynthesis; dTDP-alpha-D-olivose, dTDP-alpha-D-oliose and dTDP-alpha-D-mycarose biosynthesis; dTDP-beta-L-4-epi-vancosamine biosynthesis; dTDP-beta-L-evernitrose biosynthesis; dTDP-beta-L-megosamine biosynthesis; dTDP-beta-L-mycarose biosynthesis; dTDP-sibirosamine biosynthesis; daphnetin modification; dechlorogriseofulvin biosynthesis; echinomycin and triostin A biosynthesis; elloramycin biosynthesis; emetine biosynthesis; ephedrine biosynthesis; epiberberine biosynthesis; equisetin biosynthesis; esculetin modification; eupatolitin 3-O-glucoside biosynthesis; furaneol and mesifurane biosynthesis; fusarin C biosynthesis; gamma-coniciene and coniine biosynthesis; gentamicin biosynthesis; geodin biosynthesis; gibberellin inactivation II (methylation); ginkgotoxin biosynthesis; gliotoxin biosynthesis; gliotoxin inactivation; glucosinolate biosynthesis from tryptophan; gossypol biosynthesis; grayanate biosynthesis; griseofulvin biosynthesis; hesperitin glycoside biosynthesis; homogalacturonan biosynthesis; hopanoid biosynthesis (bacteria); hygromycin B biosynthesis; indole glucosinolate activation (intact plant cell); isoflavonoid biosynthesis II; lincomycin A biosynthesis; meleagrin biosynthesis; methanogenesis from acetate; methiin metabolism; methyl-coenzyme M oxidation to CO2; methylquercetin biosynthesis; methylthiopropanonate degradation II (demethylation); methylwyosine biosynthesis; mithramycin biosynthesis; mycofactocin biosynthesis; mycolate biosynthesis; neoxaline biosynthesis; nevadensin biosynthesis; okenone biosynthesis; papaverine biosynthesis; phenylpropanoids methylation (ice plant); pinitol biosynthesis II; pinobanksin biosynthesis; plastoquinol-9 biosynthesis II; polymethylated kaempferol biosynthesis; polymethylated myricetin biosynthesis (tomato); polymethylated quercetin biosynthesis; polymethylated quercetin glucoside biosynthesis I - quercetin series (Chrysosplenium); polymethylated quercetin glucoside biosynthesis II - quercetagetin series (Chrysosplenium); prodigiosin biosynthesis; protein N-glycosylation (Haloferax volcanii); pyrrolomycin biosynthesis; quercetin sulfate biosynthesis; quinolinone B biosynthesis; rot-2'-enonate biosynthesis; salvigenin biosynthesis; shinorine biosynthesis; sibiromycin biosynthesis; sorgoleone biosynthesis; spermidine hydroxycinnamic acid conjugates biosynthesis; spheroidene and spheroidenone biosynthesis; spinosyn biosynthesis; spirilloxanthin and 2,2'-diketo-spirilloxanthin biosynthesis; staurosporine biosynthesis; streptorubin B biosynthesis; streptovaricin biosynthesis; sulfur volatiles biosynthesis; superpathway of benzoxazinoid glucosides biosynthesis; superpathway of scopolin and esculin biosynthesis; syringate degradation; syringetin biosynthesis; tetracenomycin C biosynthesis; tetrahydromethanopterin biosynthesis; thiocoraline biosynthesis; vanillin biosynthesis I; vestitol and sativan biosynthesis; viridicatumtoxin biosynthesis; yatein biosynthesis II